MNXR129917: pyranose oxidase

Reaction: beta-D-Glcp-(1->6)-beta-D-Glcp + O2 = 2-Keto-D-gentiobiose + H2O2
Not balanced or not checked.
Compounds:
- beta-D-Glcp-(1->6)-beta-D-Glcp (MNXM1107960; chebi:71422), C12H22O11, charge 0, SMILES OC[C@H]1O[C@@H](OC[C@H]2O[C@@H](O)[C@H](O)[C@@H](O)[C@@H]2O)[C@H](O)[C@@H](O)[C@@H]1O
- O2 (MNXM735438; chebi:15379), O2, charge 0, SMILES O=O
- 2-Keto-D-gentiobiose (MNXM165957; sabiorkM:25683)
- H2O2 (MNXM732620; chebi:16240), H2O2, charge 0, SMILES [H]OO[H]
EC numbers: 1.1.3.10 (pyranose oxidase)

The same reaction in each source database:
- SABIO-RK 10652: O2 + D-Gentiobiose = H2O2 + 2-Keto-D-gentiobiose
